1-methyl-4-phenyl-2,3-dihydropyridinium
Homo sapiens, Comparative Toxicogenomics Database, MeSH C044755

1-methyl-4-phenyl-2,3-dihydropyridinium results in decreased expression of mRNA:
- ATP5F1A, MT-ATP6, MT-ATP8, MT-CO1, MT-CO2, MT-CO3, COX5B, COX7B, CYCS, MT-CYB, IRS1, IRS2, MT-ND1, MT-ND2, MT-ND3, MT-ND4, MT-ND4L, MT-ND6, NDUFA6, NDUFB9, NRF1, SDHA, SIRT3, SOD2, TFAM, UCP2, UQCRB, UQCRC1 (PMID 21856379)

1-methyl-4-phenyl-2,3-dihydropyridinium results in decreased expression of protein:
- MT-CO1, COX4I1, NRF1, SDHA, TFAM, TH, UQCRC2 (PMID 21856379)

1-methyl-4-phenyl-2,3-dihydropyridinium results in decreased phosphorylation of protein:
- AKT1 (PMID 21856379)

Interactions in context:
- AKT1 protein inhibits the reaction [1-methyl-4-phenyl-2,3-dihydropyridinium results in decreased expression of NRF1 protein] (PMID 21856379)
- AKT1 protein inhibits the reaction [1-methyl-4-phenyl-2,3-dihydropyridinium results in decreased expression of TFAM protein] (PMID 21856379)
- AKT1 protein inhibits the reaction [1-methyl-4-phenyl-2,3-dihydropyridinium results in decreased expression of TH protein] (PMID 21856379)
- NRF1 protein inhibits the reaction [1-methyl-4-phenyl-2,3-dihydropyridinium results in decreased phosphorylation of AKT1 protein] (PMID 21856379)
- TFAM protein inhibits the reaction [1-methyl-4-phenyl-2,3-dihydropyridinium results in decreased phosphorylation of AKT1 protein] (PMID 21856379)
- NRF1 protein inhibits the reaction [1-methyl-4-phenyl-2,3-dihydropyridinium results in decreased expression of TFAM protein] (PMID 21856379)
- NRF1 protein inhibits the reaction [1-methyl-4-phenyl-2,3-dihydropyridinium results in decreased expression of TH protein] (PMID 21856379)
- TFAM protein inhibits the reaction [1-methyl-4-phenyl-2,3-dihydropyridinium results in decreased expression of TH protein] (PMID 21856379)
